RHEA:44152: inositol-phosphate phosphatase

Enzyme classification: EC 3.1.3.25, inositol-phosphate phosphatase
Equation: 1D-myo-inositol 2-phosphate + H2O = myo-inositol + phosphate
Left side:
- 1D-myo-inositol 2-phosphate [1D-myo-inositol 2-phosphate(2−)]: CHEBI:84142; formula C6H11O9P, charge -2; SMILES O=P([O-])([O-])O[C@@H]1[C@H](O)[C@@H](O)[C@H](O)[C@@H](O)[C@@H]1O
- H2O [water]: CHEBI:15377; formula H2O, charge 0; SMILES O
Right side:
- myo-inositol: CHEBI:17268; formula C6H12O6, charge 0; SMILES O[C@H]1[C@H](O)[C@@H](O)[C@H](O)[C@@H](O)[C@H]1O
- phosphate [hydrogenphosphate]: CHEBI:43474; formula HO4P, charge -2; SMILES O=P([O-])([O-])O
Reaction SMILES (left to right): O=P([O-])([O-])O[C@@H]1[C@H](O)[C@@H](O)[C@H](O)[C@@H](O)[C@@H]1O.[H]O[H]>>O[C@H]1[C@H](O)[C@@H](O)[C@H](O)[C@@H](O)[C@H]1O.O=P([O-])([O-])O
Status: approved, chemically balanced.
Gene Ontology function: GO:0052834 inositol monophosphate phosphatase activity
Cross-references: MetaCyc RXN-7253
Specific form of: a myo-inositol phosphate + H2O = myo-inositol + phosphate (RHEA:24056)

Enzymes curated in Swiss-Prot (9 proteins, 7 organisms):
- Homo sapiens (Human): IMPA2, Inositol monophosphatase 2 (O14732; physiological direction left-to-right; experimental; PMID:17068342); IMPA1, Inositol monophosphatase 1 (P29218; physiological direction left-to-right; experimental; PMID:17068342)
- Bos taurus (Bovine): IMPA1, Inositol monophosphatase 1 (P20456; physiological direction left-to-right; by similarity)
- Mus musculus (Mouse): Impa1, Inositol monophosphatase 1 (O55023; physiological direction left-to-right; by similarity); Impa2, Inositol monophosphatase 2 (Q91UZ5; physiological direction left-to-right; by similarity)
- Pongo abelii (Sumatran orangutan) (Pongo pygmaeus abelii): IMPA1, Inositol monophosphatase 1 (Q5R4X0; physiological direction left-to-right; by similarity)
- Rattus norvegicus (Rat): Impa1, Inositol monophosphatase 1 (P97697; physiological direction left-to-right; by similarity)
- Sus scrofa (Pig): IMPA1, Inositol monophosphatase 1 (O77591; physiological direction left-to-right; by similarity)
- Xenopus laevis (African clawed frog): impa1, Inositol monophosphatase 1 (P29219; physiological direction left-to-right; by similarity)

Literature: PMID:2833231, PMID:9322233, PMID:4290245
